MNXR145072: GLUS F420

Reaction: 2-oxoglutarate + L-glutamine + Coenzyme ferredoxin 420-2 (reduced) = Coenzyme ferredoxin 420-2 (oxidized) + 2 L-glutamate
Not balanced or not checked.
Compounds:
- 2-oxoglutarate (MNXM1368744; chebi:16810), C5H4O5, charge -2, SMILES O=C([O-])CCC(=O)C(=O)[O-]
- L-glutamine (MNXM37; chebi:58359), C5H10N2O3, charge 0, SMILES NC(=O)CC[C@H]([NH3+])C(=O)[O-]
- Coenzyme ferredoxin 420-2 (reduced) (MNXM89983; biggM:f420_2h2)
- Coenzyme ferredoxin 420-2 (oxidized) (MNXM735034; biggM:f420_2)
- L-glutamate (MNXM741173; chebi:29985), C5H8NO4, charge -1, SMILES [NH3+][C@@H](CCC(=O)[O-])C(=O)[O-]

The same reaction in each source database:
- BiGG GLUS_F420 (GLUS F420): 2 L-Glutamate + Coenzyme ferredoxin 420-2 (oxidized) = 2-Oxoglutarate + L-Glutamine + Coenzyme ferredoxin 420-2 (reduced)
